Pereira2018 - Genome-scale metabolic model for Actinobacillus succinogenes 130Z (BioModels MODEL1804130001): Reactions with no subsystem (part 5 of 5)
Organism: Actinobacillus succinogenes
652 reactions and 535 genes.

511. (3R)-3-Hydroxypalmitoyl-[acyl-carrier-protein] hydro-lyase (3HAD160), EC 4.2.1.59
   (3R)-3-Hydroxypalmitoyl-[acyl-carrier protein] <-> H2O + trans-Hexadec-2-enoyl-[acp]  (cytosol)
   Genes: (Asuc_1895 or Asuc_1443) or ((Asuc_1443 or Asuc_1895) or Asuc_1926)

512. Hexadecanoyl-[acyl-carrier protein]:malonyl-CoA C-acyltransferase(decarboxylating, oxoacyl- and enoyl-reducing) (EAR160x), EC 1.3.1.9
   Hexadecanoyl-[acp] + NAD+ <-> NADH + trans-Hexadec-2-enoyl-[acp] + H+  (cytosol)
   Genes: Asuc_1067

513. S-Formylglutathione hydrolase (SFGTHi), EC 3.1.2.12
   S-Formylglutathione + H2O -> Glutathione + Formate  (cytosol)
   Genes: Asuc_0066

514. L-idonate:NADP oxidoreductase (IDOND2), EC 1.1.1.264
   L-Idonate + NADP+ -> 5-Dehydro-D-gluconate + NADPH + H+  (cytosol)
   Genes: Asuc_1155

515. D-Gluconate:NAD+ 5-oxidoreductase (5DGLCNRx), EC 1.1.1.69
   NADH + 5-Dehydro-D-gluconate + H+ -> D-Gluconic acid + NAD+  (cytosol)
   Genes: Asuc_1156

516. D-Gluconate:NADP+ 5-oxidoreductase (5DGLCNR), EC 1.1.1.69
   5-Dehydro-D-gluconate + NADPH + H+ -> D-Gluconic acid + NADP+  (cytosol)
   Genes: Asuc_1156

517. 4-aminobutanal:NAD+ 1-oxidoreductase (ABUTD), EC 1.2.1.3
   4-Aminobutyraldehyde + H2O + NAD+ <-> NADH + H+ + 4-Aminobutanoate  (cytosol)
   Genes: Asuc_1065

518. ADP-ribose ribophosphohydrolase (ADPRDP), EC 3.6.1.13
   ADP-ribose + H2O -> alpha-D-Ribose 5-phosphate + AMP  (cytosol)
   Genes: Asuc_0841 or Asuc_0224

519. ethylnitronate:oxygen 2-oxidoreductase (nitrite-forming) (ETNO), EC 1.13.12.16
   Oxygen + Ethylnitronate + Reduced FMN -> Nitrite + H2O + FMN + Acetaldehyde  (cytosol)
   Genes: Asuc_1658

520. D-xylose aldose-ketose-isomerase (XYLI1), EC 5.3.1.5
   D-Xylose <-> D-Xylulose  (cytosol)
   Genes: Asuc_0500

521. ATP:D-xylulose 5-phosphotransferase (XYLK), EC 2.7.1.17
   D-Xylulose + ATP -> D-Xylulose 5-phosphate + ADP  (cytosol)
   Genes: Asuc_0501 or Asuc_0129

522. Inosine 5'-triphosphate pyrophosphohydrolase (NTPP9), EC 3.6.1.8
   ITP + H2O -> Diphosphate + IMP  (cytosol)
   Genes: Asuc_0054

523. D-altronate hydro-lyase (2-dehydro-3-deoxy-D-gluconate-forming) (ALTRH), EC 4.2.1.7
   D-Altronate -> 2-Dehydro-3-deoxy-D-gluconate + H2O  (cytosol)
   Genes: Asuc_0154

524. ATP:2-dehydro-3-deoxy-D-gluconate 6-phosphotransferase (DDGLK), EC 2.7.1.45
   2-Dehydro-3-deoxy-D-gluconate + ATP -> ADP + 2-Dehydro-3-deoxy-6-phospho-D-gluconate  (cytosol)
   Genes: ((Asuc_1167 or Asuc_1472) or Asuc_0373) or Asuc_0153

525. 2-dehydro-3-deoxy-D-gluconate-6-phosphate D-glyceraldehyde-3-phosphate-lyase (EDA), EC 4.1.2.14
   2-Dehydro-3-deoxy-6-phospho-D-gluconate -> D-Glyceraldehyde 3-phosphate + Pyruvate  (cytosol)
   Genes: (Asuc_0152 or Asuc_1471) or Asuc_0374

526. 2-Dehydro-3-deoxy-D-gluconate:NAD+ 5-oxidoreductase (DDGLNOR), EC 1.1.1.127
   2-Dehydro-3-deoxy-D-gluconate + NAD+ <-> NADH + (4S)-4,6-Dihydroxy-2,5-dioxohexanoate + H+  (cytosol)
   Genes: Asuc_1474

527. L-Homoserine:NAD+ oxidoreductase (HSDx), EC 1.1.1.3
   NADH + L-Aspartate 4-semialdehyde + H+ -> NAD+ + L-Homoserine  (cytosol)
   Genes: Asuc_0801

528. ATP:L-homoserine O-phosphotransferase (HSK), EC 2.7.1.39
   ATP + L-Homoserine -> O-Phospho-L-homoserine + ADP  (cytosol)
   Genes: Asuc_0802

529. O-phospho-L-homoserine phosphate-lyase (adding water;L-threonine-forming) (THRS), EC 4.2.3.1
   O-Phospho-L-homoserine + H2O -> L-Threonine + Orthophosphate  (cytosol)
   Genes: Asuc_0803 or Asuc_1297

530. L-threonine ammonia-lyase (2-oxobutanoate-forming) (THRD_L), EC 4.3.1.19
   L-Threonine -> NH4+ + 2-Oxobutanoate  (cytosol)
   Genes: Asuc_0417

531. galactarate hydro-lyase (5-dehydro-4-deoxy-D-glucarate-forming) (GALCTD), EC 4.2.1.42
   D-Galactarate -> H2O + 5-Dehydro-4-deoxy-D-glucarate  (cytosol)
   Genes: Asuc_1855

532. GTP diphosphohydrolase (diphosphate-forming) (NTPP2), EC 3.6.1.8
   GTP + H2O -> GMP + Diphosphate  (cytosol)
   Genes: Asuc_0054

533. ATP:Sedoheptulose 7-phosphate 1-phosphotransferase (PFK_3), EC 2.7.1.11
   ATP + Sedoheptulose 7-phosphate -> Sedoheptulose 1,7-bisphosphate + ADP  (cytosol)
   Genes: Asuc_0687

534. Pyridoxamine:oxygen oxidoreductase (deaminating) (PYDXO), EC 1.4.3.5
   Oxygen + H2O + Pyridoxamine -> NH4+ + Pyridoxal + Hydrogen peroxide  (cytosol)
   Genes: Asuc_0247

535. D-glycero-beta-D-manno-heptose-7-phosphate aldose-ketose-isomerase (S7PI), EC 5.3.1.28, 5.-.-.-
   Sedoheptulose 7-phosphate -> D-glycero-beta-D-manno-Heptose 7-phosphate  (cytosol)
   Genes: Asuc_1461 or Asuc_0532

536. ATP:D-glycero-beta-D-manno-heptose 7-phosphate 1-phosphotransferase (GMHEPK), EC 2.7.1.167
   D-glycero-beta-D-manno-Heptose 7-phosphate + ATP -> ADP + D-glycero-beta-D-manno-Heptose 1,7-bisphosphate  (cytosol)
   Genes: Asuc_1343

537. D-glycero-beta-D-manno-heptose 1,7-bisphosphate 7-phosphohydrolase (GMHEPPA), EC 3.1.3.82
   H2O + D-glycero-beta-D-manno-Heptose 1,7-bisphosphate -> Orthophosphate + D-glycero-beta-D-manno-Heptose 1-phosphate  (cytosol)
   Genes: Asuc_0031

538. ATP:D-glycero-beta-D-manno-heptose 1-phosphate adenylyltransferase (GMHEPAT), EC 2.7.7.70
   D-glycero-beta-D-manno-Heptose 1-phosphate + ATP -> Diphosphate + ADP-D-glycero-beta-D-manno-heptose  (cytosol)
   Genes: Asuc_1343

539. ADP-D-glycero-D-manno-heptose 6-epimerase (AGMHE), EC 5.1.3.20
   ADP-D-glycero-beta-D-manno-heptose -> ADP-L-glycero-beta-D-manno-heptose  (cytosol)
   Genes: Asuc_0401

540. ATP:lipoate adenylyltransferase (LIPATPT), EC 2.7.7.63
   Lipoate + ATP -> Diphosphate + Lipoyl-AMP  (cytosol)
   Genes: Asuc_0554

541. Lipoyl-AMP + Apoprotein <=> Protein N6-(lipoyl)lysine + AMP (LIPAMPL), EC 2.7.7.63
   Lipoyl-AMP + Apoprotein -> Protein N6-(lipoyl)lysine + AMP  (cytosol)
   Genes: Asuc_0554

542. L-homoserine:NADP+ oxidoreductase (HSDy), EC 1.1.1.3
   NADPH + L-Aspartate 4-semialdehyde + H+ -> NADP+ + L-Homoserine  (cytosol)
   Genes: Asuc_0801

543. 5'-ribonucleotide phosphohydrolase (RIBND), EC 3.1.3.5
   5'-Ribonucleotide + H2O <-> Orthophosphate + Ribonucleoside  (cytosol)
   Genes: Asuc_1925

544. 7,8-Diaminononanoate:carbon-dioxide cyclo-ligase (DBTS), EC 6.3.3.3
   CO2 + ATP + 7,8-Diaminononanoate -> Dethiobiotin + ADP + Orthophosphate  (cytosol)
   Genes: Asuc_1117

545. L-Idonate:NAD oxidoreductase (IDOND), EC 1.1.1.264
   L-Idonate + NAD+ -> NADH + 5-Dehydro-D-gluconate + H+  (cytosol)
   Genes: Asuc_1155

546. Hexanoyl-[acyl-carrier protein]:malonyl-CoA C-acyltransferase(decarboxylating, oxoacyl- and enoyl-reducing) (EAR60x), EC 1.3.1.9
   NAD+ + Hexanoyl-[acp] <-> trans-Hex-2-enoyl-[acp] + NADH + H+  (cytosol)
   Genes: Asuc_1067

547. (3R)-3-Hydroxybutanoyl-[acyl-carrier-protein] hydro-lyase (3HAD60), EC 4.2.1.59
   (R)-3-Hydroxyhexanoyl-[acp] <-> trans-Hex-2-enoyl-[acp] + H2O  (cytosol)
   Genes: (Asuc_1443 or Asuc_1895) or Asuc_1926

548. P1,P4-bis(5'-adenosyl)-tetraphosphate nucleotidebisphosphohydrolase (AP4AH), EC 3.6.1.41
   H2O + P1,P4-Bis(5'-adenosyl) tetraphosphate -> 2 ADP  (cytosol)
   Genes: Asuc_0734

549. 4-Carboxymuconolactone carboxy-lyase (4CBMCLC), EC 4.1.1.44
   2-Carboxy-2,5-dihydro-5-oxofuran-2-acetate -> 2-Oxo-2,3-dihydrofuran-5-acetate + CO2  (cytosol)
   Genes: (Asuc_1289 or Asuc_1308) or Asuc_2073

550. (S)-4-Hydroxymandelate racemase (MANRACb), EC 5.1.2.2
   (S)-4-Hydroxymandelate <-> (R)-4-Hydroxymandelate  (cytosol)
   Genes: Asuc_0213

551. hydrogen-peroxide:hydrogen-peroxide oxidoreductase (CAT), EC 1.11.1.6
   2 Hydrogen peroxide -> Oxygen + 2 H2O  (cytosol)
   Genes: Asuc_0654

552. ATP:dCMP phosphotransferase (CYTK2), EC 2.7.4.25
   dCMP + ATP -> ADP + dCDP  (cytosol)
   Genes: Asuc_1553

553. ATP:dCDP phosphotransferase (NDPK7), EC 2.7.4.6
   dCDP + ATP -> dCTP + ADP  (cytosol)
   Genes: Asuc_0834

554. ATP:CMP phosphotransferase (CYTK1), EC 2.7.4.25
   CMP + ATP -> CDP + ADP  (cytosol)
   Genes: Asuc_1553

555. 2'-Deoxycytidine diphosphate:oxidized-thioredoxin 2'-oxidoreductase (RNDR3), EC 1.17.4.1
   CDP + Thioredoxin -> Thioredoxin disulfide + H2O + dCDP  (cytosol)
   Genes: Asuc_1466 or Asuc_1480

556. ATP:CDP phosphotransferase (NDPK3), EC 2.7.4.6
   CDP + ATP -> ADP + CTP  (cytosol)
   Genes: Asuc_0834

557. L-Aspartate-4-semialdehyde:NADP+ oxidoreductase (phosphorylating) (ASAD), EC 1.2.1.11
   NADP+ + L-Aspartate 4-semialdehyde + Orthophosphate <-> NADPH + 4-Phospho-L-aspartate + H+  (cytosol)
   Genes: Asuc_0278 or Asuc_1595

558. R-S-Cysteinylglycine + H2O <=> S-Substituted L-cysteine + Glycine (AMPTASECG), EC 3.4.11.2
   R-S-Cysteinylglycine + H2O -> S-Substituted L-cysteine + Glycine  (cytosol)
   Genes: Asuc_1384

559. Butyryl-[acyl-carrier protein]:malonyl-CoA C-acyltransferase(decarboxylating, oxoacyl- and enoyl-reducing) (EAR40x), EC 1.3.1.9
   Butyryl-[acp] + NAD+ <-> NADH + H+ + But-2-enoyl-[acyl-carrier protein]  (cytosol)
   Genes: Asuc_1067

560. (3R)-3-Hydroxybutanoyl-[acyl-carrier-protein] hydro-lyase (3HAD40), EC 4.2.1.59
   (3R)-3-Hydroxybutanoyl-[acyl-carrier protein] <-> H2O + But-2-enoyl-[acyl-carrier protein]  (cytosol)
   Genes: (Asuc_1895 or Asuc_1443) or ((Asuc_1443 or Asuc_1895) or Asuc_1926)

561. ATP:D-ribose 5-phosphotransferase (RBK), EC 2.7.1.15
   D-Ribose + ATP -> alpha-D-Ribose 5-phosphate + ADP  (cytosol)
   Genes: Asuc_0198

562. carbonate hydro-lyase (carbon-dioxide-forming) (HCO3E), EC 4.2.1.1
   H+ + Carbonic acid <-> H2O + CO2  (cytosol)
   Genes: Asuc_1199

563. 8-oxo-dGTP diphosphohydrolase (OXPPDP), EC 3.6.1.55
   8-Oxo-dGTP + H2O <-> Diphosphate + 8-Oxo-dGMP  (cytosol)
   Genes: Asuc_2020

564. UDP-2,3-bis[(3R)-3-hydroxymyristoyl]-alpha-D-glucosamine 2,3-bis[(3R)-3-hydroxymyristoyl]-beta-D-glucosaminyl 1-phosphate phosphohydrolase (USHD), EC 3.6.1.54
   H2O + UDP-2,3-bis(3-hydroxytetradecanoyl)glucosamine -> Lipid X + UMP  (cytosol)
   Genes: Asuc_2070

565. UDP-2,3-bis(3-hydroxytetradecanoyl)glucosamine:2,3-bis-(3-hydroxytetradecanoyl)-alpha-D-glucosaminyl-1-phosphate 2,3-bis(3-hydroxytetradecanoyl)-glucosaminyltransferase (LPADSS), EC 2.4.1.182
   Lipid X + UDP-2,3-bis(3-hydroxytetradecanoyl)glucosamine -> Lipid A disaccharide + UDP  (cytosol)
   Genes: Asuc_1893

566. ATP:2,3,2',3'-tetrakis(3-hydroxytetradecanoyl)-D-glucosaminyl-beta-D-1,6-glucosaminyl-alpha-phosphate 4-O'-phosphotransferase (TDSK), EC 2.7.1.130
   Lipid A disaccharide + ATP -> 2,3,2'3'-Tetrakis(3-hydroxytetradecanoyl)-D-glucosaminyl-1,6-beta-D-glucosamine 1,4'-bisphosphate + ADP  (cytosol)
   Genes: Asuc_1727

567. 5-Methylcytosine aminohydrolase (CYTDA), EC 3.5.4.1
   H2O + 5-Methylcytosine <-> NH4+ + Thymine  (cytosol)
   Genes: Asuc_1190

568. ATP:UDP phosphotransferase (NDPK2), EC 2.7.4.6
   UDP + ATP -> UTP + ADP  (cytosol)
   Genes: Asuc_0834

569. 2'-Deoxyuridine 5'-triphosphate:oxydized-thioredoxin 2'-oxidoreductase (RNTR4), EC 1.17.4.2
   UTP + Thioredoxin -> Thioredoxin disulfide + H2O + dUTP  (cytosol)
   Genes: Asuc_1407

570. ATP:GDP phosphotransferase (NDPK1), EC 2.7.4.6
   ATP + GDP -> GTP + ADP  (cytosol)
   Genes: Asuc_0834

571. GTP 8,9-lyase (cyclic pyranopterin monophosphate-forming) (CPMPS), EC 4.1.99.18
   GTP <-> Diphosphate + cyclic pyranopterin phosphate  (cytosol)
   Genes: Asuc_1677

572. purine-nucleoside:phosphate ribosyltransferase (RIBPURD), EC 2.4.2.1
   N-D-Ribosylpurine + Orthophosphate -> Purine + alpha-D-Ribose 1-phosphate  (cytosol)
   Genes: Asuc_0624

573. ATP:4-methyl-5-(2-hydroxyethyl)-thiazole 2-phosphotransferase (HETZK), EC 2.7.1.50
   5-(2-Hydroxyethyl)-4-methylthiazole + ATP -> 4-Methyl-5-(2-phosphoethyl)-thiazole + ADP  (cytosol)
   Genes: Asuc_1506

574. 2-methyl-4-amino-5-hydroxymethylpyrimidine-diphosphate:4-methyl-5-(2-phosphoethyl)-thiazole 2-methyl-4-aminopyridine-5-methenyltransferase (TMPPP), EC 2.5.1.3
   4-Methyl-5-(2-phosphoethyl)-thiazole + 2-Methyl-4-amino-5-hydroxymethylpyrimidine diphosphate <-> Diphosphate + Thiamin monophosphate  (cytosol)
   Genes: Asuc_1508

575. ATP:thiamin-phosphate phosphotransferase (TMPK), EC 2.7.4.16
   ATP + Thiamin monophosphate -> Thiamin diphosphate + ADP  (cytosol)
   Genes: Asuc_1486

576. ATP:thiamine phosphotransferase (TMK), EC 2.7.1.89
   ATP + Thiamin <-> ADP + Thiamin monophosphate  (cytosol)

577. 3-Isopropylmalate hydro-lyase (IPPMIa), EC 4.2.1.33
   H2O + 2-Isopropylmaleate -> (2R,3S)-3-Isopropylmalate  (cytosol)
   Genes: Asuc_1909 or Asuc_1910

578. NADPH:quinone oxidoreductase (QOR2), EC 1.6.5.2
   Quinone + NADPH + H+ -> a Hydroquinone + NADP+  (cytosol)
   Genes: Asuc_1532

579. NADH:quinone oxidoreductase (QOR1), EC 1.6.5.2
   NADH + Quinone + H+ -> a Hydroquinone + NAD+  (cytosol)
   Genes: Asuc_1532

580. GTP 7,8-8,9-dihydrolase (GTPCI), EC 3.5.4.16
   GTP + H2O -> 7,8-Dihydroneopterin 3'-triphosphate + Formate  (cytosol)
   Genes: Asuc_1068 or Asuc_1295

581. 7,8-Dihydroneopterin 3'-triphosphate + H2O <=> Dihydroneopterin phosphate + Diphosphate (DNTPPA), EC 3.6.1.-
   7,8-Dihydroneopterin 3'-triphosphate + H2O -> Diphosphate + Dihydroneopterin phosphate  (cytosol)
   Genes: Asuc_1804

582. 7,8-Dihydroneopterin + Orthophosphate <=> Dihydroneopterin phosphate + H2O (DPTS), EC 3.6.1.-
   Dihydroneopterin phosphate + H2O -> Orthophosphate + 2-Amino-4-hydroxy-6-(D-erythro-1,2,3-trihydroxypropyl)-7,8-dihydropteridine  (cytosol)
   Genes: Asuc_1804

583. 2-amino-4-hydroxy-6-(D-erythro-1,2,3-trihydroxypropyl)-7,8-dihydropteridine glycolaldehyde-lyase (DHNPA2r), EC 4.1.2.25
   2-Amino-4-hydroxy-6-(D-erythro-1,2,3-trihydroxypropyl)-7,8-dihydropteridine <-> Glycolaldehyde + 2-Amino-4-hydroxy-6-hydroxymethyl-7,8-dihydropteridine  (cytosol)
   Genes: Asuc_1884

584. ATP:2-amino-4-hydroxy-6-hydroxymethyl-7,8-dihydropteridine 6'-pyrophosphotransferase (HPPK2), EC 2.7.6.3
   2-Amino-4-hydroxy-6-hydroxymethyl-7,8-dihydropteridine + ATP -> 2-Amino-7,8-dihydro-4-hydroxy-6-(diphosphooxymethyl)pteridine + AMP  (cytosol)
   Genes: Asuc_1732

585. 7,8-dihydroneopterin 3'-triphosphate acetaldehyde-lyase (6-carboxy-5,6,7,8-tetrahydropterin and triphosphate-forming) (CPH4S), EC 4.1.2.50
   7,8-Dihydroneopterin 3'-triphosphate + H2O -> Triphosphate + 6-Carboxy-5,6,7,8-tetrahydropterin + Acetaldehyde  (cytosol)
   Genes: Asuc_2018

586. 6-carboxy-5,6,7,8-tetrahydropterin ammonia-lyase (CDGS), EC 4.3.99.3
   6-Carboxy-5,6,7,8-tetrahydropterin -> NH4+ + 7-Carboxy-7-carbaguanine  (cytosol)
   Genes: Asuc_2019

587. 7-carboxy-7-carbaguanine:ammonia ligase (ADP-forming) (CCGS), EC 6.3.4.20
   NH4+ + 7-Carboxy-7-carbaguanine + ATP -> ADP + H2O + Orthophosphate + 7-Cyano-7-carbaguanine  (cytosol)
   Genes: Asuc_2017

588. ATP:GTP 3'-diphosphotransferase (GTPDPK), EC 2.7.6.5
   GTP + ATP -> AMP + Guanosine 3'-diphosphate 5'-triphosphate  (cytosol)
   Genes: Asuc_0191

589. ATP:AMP phosphotransferase (ADK1), EC 2.7.4.3
   AMP + ATP -> 2 ADP  (cytosol)
   Genes: Asuc_1819

590. D-Glucuronolactone:NAD+ oxidoreductase (ADLD), EC 1.2.1.3
   2 H2O + D-Glucuronolactone + NAD+ <-> NADH + D-Glucarate + H+  (cytosol)
   Genes: Asuc_1065

591. D-Glucarate hydro-lyase (GLCHL), EC 4.2.1.40
   D-Glucarate -> H2O + 5-Dehydro-4-deoxy-D-glucarate  (cytosol)
   Genes: Asuc_1852 or Asuc_1847

592. GTP 7,8-8,9-dihydrolase (diphosphate-forming) (GTPCII2), EC 3.5.4.25
   GTP + 3 H2O -> Diphosphate + 2,5-Diamino-6-(5-phospho-D-ribosylamino)pyrimidin-4(3H)-one + Formate  (cytosol)
   Genes: Asuc_1502

593. 2,5-Diamino-6-hydroxy-4-(5-phosphoribosylamino)-pyrimidine 2-aminohydrolase (DHPPDA2), EC 3.5.4.26
   H2O + 2,5-Diamino-6-(5-phospho-D-ribosylamino)pyrimidin-4(3H)-one -> NH4+ + 5-Amino-6-(5'-phosphoribosylamino)uracil  (cytosol)
   Genes: Asuc_1368

594. 5-amino-6-(5-phosphoribitylamino)uracil:NADP+ 1'-oxidoreductase (APRAUR), EC 1.1.1.193
   NADP+ + 5-Amino-6-(5'-phospho-D-ribitylamino)uracil <-> NADPH + 5-Amino-6-(5'-phosphoribosylamino)uracil + H+  (cytosol)
   Genes: Asuc_1368

595. ATP:pantothenate 4'-phosphotransferase (PNTK), EC 2.7.1.33
   Pantothenate + ATP -> ADP + D-4'-Phosphopantothenate  (cytosol)
   Genes: Asuc_0095

596. 2'-Deoxyguanosine 5'-triphosphate:oxydized-thioredoxin 2'-oxidoreductase (RNTR2), EC 1.17.4.2
   GTP + Thioredoxin -> Thioredoxin disulfide + dGTP + H2O  (cytosol)
   Genes: Asuc_1407

597. octanoyl-[acp]:protein N6-octanoyltransferase (LOCT), EC 2.3.1.181
   Apoprotein + Octanoyl-[acp] -> Acyl-carrier protein + Protein N6-(octanoyl)lysine  (cytosol)
   Genes: Asuc_0702

598. 3-Hydroxy-2-methylpropanoate:NAD+ oxidoreductase (HIBD), EC 1.1.1.31
   NAD+ + (S)-3-Hydroxyisobutyrate <-> NADH + 2-Methyl-3-oxopropanoate + H+  (cytosol)
   Genes: Asuc_0123

599. (S)-Methylmalonate semialdehyde:NAD+ oxidoreductase (2MOPDH), EC 1.2.1.3
   2-Methyl-3-oxopropanoate + H2O + NAD+ <-> NADH + Methylmalonate + H+  (cytosol)
   Genes: Asuc_1065

600. Acyl phosphate phosphohydrolase (ACPCARB), EC 3.6.1.7
   Acyl phosphate + H2O <-> Orthophosphate + Carboxylate  (cytosol)
   Genes: Asuc_1003

601. citrate hydroxymutase (ACONT), EC 4.2.1.3
   Citrate <-> Isocitrate  (cytosol)
   Genes: Asuc_0185

602. 4-(4-deoxy-alpha-D-galact-4-enuronosyl)-D-galacturonate lyase (OGALCL), EC 4.2.2.6
   4-(4-Deoxy-alpha-D-gluc-4-enuronosyl)-D-galacturonate <-> 2 5-Dehydro-4-deoxy-D-glucuronate  (cytosol)
   Genes: Asuc_1467

603. biotin-carboxyl-carrier-protein:carbon-dioxide ligase (ADP-forming) (BTNC), EC 6.3.4.14
   Holo-[carboxylase] + ATP + Carbonic acid <-> ADP + Orthophosphate + Carboxybiotin-carboxyl-carrier protein  (cytosol)
   Genes: Asuc_0643

604. 2'-Deoxyadenosine 5'-triphosphate:oxydized-thioredoxin 2'-oxidoreductase (RNTR), EC 1.17.4.2
   ATP + Thioredoxin -> Thioredoxin disulfide + H2O + dATP  (cytosol)
   Genes: Asuc_1407

605. 2-Phosphoglycolate phosphohydrolase (PGLYCP), EC 3.1.3.18
   2-Phosphoglycolate + H2O -> Glycolate + Orthophosphate  (cytosol)
   Genes: Asuc_0219

606. UDP-N-acetyl-2-amino-2-deoxy-alpha-D-glucuronate:NAD+ 3-oxidoreductase (UADXGDH), EC 1.1.1.335
   UDP-N-acetyl-2-amino-2-deoxy-D-glucuronate + NAD+ <-> NADH + UDP-2-acetamido-2-deoxy-alpha-D-ribo-hex-3-uluronate + H+  (cytosol)
   Genes: Asuc_0110

607. 3-Dehydro-L-gulonate:NAD+ 2-oxidoreductase (DOGULNR), EC 1.1.1.130
   NADH + (4R,5S)-4,5,6-Trihydroxy-2,3-dioxohexanoate + H+ -> 3-Dehydro-L-gulonate + NAD+  (cytosol)
   Genes: Asuc_0268

608. ATP:selenide, water phosphotransferase (SELNPS), EC 2.7.9.3
   Hydrogen selenide + H2O + ATP -> AMP + Orthophosphate + Selenophosphoric acid  (cytosol)
   Genes: Asuc_1749

609. 6-phospho-beta-D-glucosyl-(1->4)-D-glucose 6-phosphoglucohydrolase (6PGLE), EC 3.2.1.86
   H2O + 6-Phospho-beta-D-glucosyl-(1,4)-D-glucose -> D-Glucose 6-phosphate + D-Glucose  (cytosol)
   Genes: Asuc_0973

610. pyruvate:[dihydrolipoyllysine-residue acetyltransferase]-lipoyllysine 2-oxidoreductase (decarboxylating, acceptor-acetylating) (PDH1), EC 1.2.4.1
   [Dihydrolipoyllysine-residue acetyltransferase] S-acetyldihydrolipoyllysine + CO2 -> Enzyme N6-(lipoyl)lysine + Pyruvate  (cytosol)
   Genes: Asuc_0942

611. enzyme N6-(dihydrolipoyl)lysine:NAD+ oxidoreductase (PDH2), EC 1.8.1.4
   Enzyme N6-(dihydrolipoyl)lysine + NAD+ <-> NADH + Enzyme N6-(lipoyl)lysine + H+  (cytosol)
   Genes: Asuc_0944

612. acetyl-CoA:enzyme N6-(dihydrolipoyl)lysine S-acetyltransferase (PDH3), EC 2.3.1.12
   [Dihydrolipoyllysine-residue acetyltransferase] S-acetyldihydrolipoyllysine + CoA -> Acetyl-CoA + Enzyme N6-(dihydrolipoyl)lysine  (cytosol)
   Genes: Asuc_0943

613. inosine:phosphate alpha-D-ribosyltransferase (PUNP5), EC 2.4.2.1
   Orthophosphate + Inosine -> Hypoxanthine + alpha-D-Ribose 1-phosphate  (cytosol)
   Genes: Asuc_0624

614. 4-Hydroxybutanoic acid + NADP+ <=> Succinate semialdehyde + H+ + NADPH (SSALDR), EC 1.1.1.n11
   NADP+ + 4-Hydroxybutanoic acid <-> Succinate semialdehyde + NADPH + H+  (cytosol)
   Genes: Asuc_0552

615. N2-Acetyl-L-ornithine amidohydrolase (ACODA), EC 3.5.1.16
   N-Acetylornithine + H2O -> Acetate + L-Ornithine  (cytosol)
   Genes: Asuc_0256

616. L-ornithine carboxy-lyase (putrescine-forming) (ORDC)
   L-Ornithine -> CO2 + Putrescine  (cytosol)

617. Cytosine aminohydrolase (CSND), EC 3.5.4.1
   H2O + Cytosine -> NH4+ + Uracil  (cytosol)
   Genes: Asuc_1190

618. diphosphate phosphohydrolase (PPA), EC 3.6.1.1
   Diphosphate + H2O -> 2 Orthophosphate  (cytosol)
   Genes: Asuc_0522

619. D-glucuronate aldose-ketose-isomerase (GUI1), EC 5.3.1.12
   D-Glucuronate <-> D-Fructuronate  (cytosol)
   Genes: Asuc_0145

620. ATP:4-amino-5-hydroxymethyl-2-methylpyrimidine 5-phosphotransferase (HMPK1), EC 2.7.1.49
   ATP + 4-Amino-5-hydroxymethyl-2-methylpyrimidine -> ADP + 4-Amino-2-methyl-5-phosphomethylpyrimidine  (cytosol)
   Genes: Asuc_1507

621. ATP:4-amino-2-methyl-5-phosphomethylpyrimidine phosphotransferase (PMPK), EC 2.7.4.7
   ATP + 4-Amino-2-methyl-5-phosphomethylpyrimidine -> ADP + 2-Methyl-4-amino-5-hydroxymethylpyrimidine diphosphate  (cytosol)
   Genes: Asuc_1507

622. 4-(phosphonooxy)threonine:NAD oxidoreductase (HTHR4PDH), EC 1.1.1.262
   NAD+ + O-Phospho-4-hydroxy-L-threonine <-> NADH + 3-Amino-2-oxopropyl phosphate + CO2 + H+  (cytosol)
   Genes: (Asuc_1599 or Asuc_1587) or Asuc_1953

623. 2',3'-Cyclic AMP 3'-nucleotidohydrolase (23PDE7p), EC 3.1.4.16
   2',3'-Cyclic AMP + H2O <-> 3'-AMP  (cytosol)
   Genes: Asuc_0125

624. adenosine 3'-phosphate phosphohydrolase (3NTD7p), EC 3.1.3.6
   3'-AMP + H2O -> Orthophosphate + Adenosine  (cytosol)
   Genes: Asuc_0125

625. D-ribose pyranase (RIBPYR), EC 5.5.1.n1
   beta-D-Ribopyranose <-> beta-D-Ribofuranose  (cytosol)
   Genes: Asuc_0194

626. (6S)-6beta-hydroxy-1,4,5,6-tetrahydronicotinamide-adenine-dinucleotide hydro-lyase (ADP-hydrolysing (NDDHT), EC 4.2.1.136
   ADP + (6S)-6beta-Hydroxy-1,4,5,6-tetrahydronicotinamide-adenine dinucleotide -> NADH + AMP + Orthophosphate  (cytosol)
   Genes: Asuc_1339

627. (R)-2,3-Dihydroxy-3-methylpentanoate hydro-lyase (DHAD2), EC 4.2.1.9
   2,3-Dihydroxy-3-methylpentanoate -> 3-Methyl-2-oxopentanoate + H2O  (cytosol)
   Genes: Asuc_0415

628. 2',3'-Cyclic GMP 3'-nucleotidohydrolase (23PDE9p), EC 3.1.4.16
   H2O + 2',3'-Cyclic GMP <-> Guanosine 3'-phosphate  (cytosol)
   Genes: Asuc_0125

629. ATP:propanoate phosphotransferase (PPAKr), EC 2.7.2.1
   Propanoate + ATP <-> Propanoyl phosphate + ADP  (cytosol)
   Genes: Asuc_1661

630. Methylitaconate delta2-delta3-isomerase (3MITANI), EC 5.3.3.6
   Methylitaconate <-> 2,3-Dimethylmaleate  (cytosol)
   Genes: Asuc_0184

631. 2-Hydroxyglutarate + NAD+ <=> 2-Oxoglutarate + NADH + H+ (HGD), EC 1.1.1.95
   2-Hydroxyglutarate + NAD+ -> NADH + 2-Oxoglutarate + H+  (cytosol)
   Genes: Asuc_1869

632. 5-Formyltetrahydrofolate cyclo-ligase (ADP-forming) (FORTF), EC 6.3.3.2
   Folinic acid + ATP + H+ -> ADP + Orthophosphate + 5,10-Methenyltetrahydrofolate  (cytosol)
   Genes: Asuc_0658

633. D-Glycerate:NADP+ 2-oxidoreductase (HPYRRy), EC 1.1.1.81
   NADPH + H+ + Hydroxypyruvate -> D-Glycerate + NADP+  (cytosol)
   Genes: Asuc_1168

634. D-Glycerate:NAD+ 2-oxidoreductase (HPYRRx), EC 1.1.1.81, 1.1.1.29
   NADH + H+ + Hydroxypyruvate -> D-Glycerate + NAD+  (cytosol)
   Genes: Asuc_1432 or Asuc_1168

635. XTP pyrophosphohydrolase (NTPP11), EC 3.6.1.19
   H2O + XTP -> Xanthosine 5'-phosphate + Diphosphate  (cytosol)
   Genes: Asuc_1872

636. 2'-Deoxyinosine-5'-triphosphate pyrophosphohydrolase (NTPP10), EC 3.6.1.19
   dITP + H2O -> 2'-Deoxyinosine 5'-phosphate + Diphosphate  (cytosol)
   Genes: Asuc_1872

637. D-mannonate hydro-lyase (MNNH), EC 4.2.1.8
   D-Mannonate -> 2-Dehydro-3-deoxy-D-gluconate + H2O  (cytosol)
   Genes: Asuc_0370 or Asuc_0151

638. ATP:pyridoxine 5'-phosphotransferase (PYDXNK), EC 2.7.1.35
   Pyridoxine + ATP <-> Pyridoxine phosphate + ADP  (cytosol)
   Genes: Asuc_1126

639. Pyridoxine 5-phosphate:oxygen oxidoreductase (PDX5POi), EC 1.4.3.5
   Pyridoxine phosphate + Oxygen -> Pyridoxal phosphate + Hydrogen peroxide  (cytosol)
   Genes: Asuc_0247

640. mandelate racemase (MANRAC), EC 5.1.2.2
   (S)-Mandelate <-> (R)-Mandelate  (cytosol)
   Genes: Asuc_0213

641. ATP:1,6-anhydro-N-acetylmuramate 6-phosphotransferase (AHNACMK), EC 2.7.1.170
   H2O + ATP + 1,6-Anhydro-N-acetyl-beta-muramate -> ADP + N-Acetyl-beta-muramate 6-phosphate  (cytosol)
   Genes: Asuc_0258

642. adenosine 3',5'-bisphosphate,sulfite:oxidized-thioredoxin oxidoreductase (3'-phosphoadenosine-5'-phosphosulfate -forming) (PAPSR), EC 1.8.4.8
   3'-Phosphoadenylyl sulfate + Thioredoxin -> Thioredoxin disulfide + Adenosine 3',5'-bisphosphate + Sulfite  (cytosol)
   Genes: Asuc_1690

643. Adenosine 3',5'-bisphosphate 3'-phosphohydrolase (BPNT), EC 3.1.3.7
   H2O + Adenosine 3',5'-bisphosphate -> AMP + Orthophosphate  (cytosol)
   Genes: Asuc_0226

644. hydrogen-sulfide:NADP+ oxidoreductase (SULRi), EC 1.8.1.2
   3 NADPH + Sulfite + 3 H+ -> 3 H2O + 3 NADP+ + Hydrogen sulfide  (cytosol)
   Genes: (Asuc_1686 or Asuc_1687) or Asuc_0402

645. thiosulfate:cyanide sulfurtranserase (CYANST), EC 2.8.1.1
   Cyanide + Thiosulfuric acid <-> Thiocyanate + Sulfite  (cytosol)
   Genes: Asuc_0089

646. ATP:glycerone phosphotransferase (DHAK), EC 2.7.1.29
   Glycerone + ATP -> ADP + Glycerone phosphate  (cytosol)
   Genes: Asuc_1586 or Asuc_1585

647. O-phospho-L-serine phosphohydrolase (PSP_L), EC 3.1.3.3
   O-Phospho-L-serine + H2O -> L-Serine + Orthophosphate  (cytosol)
   Genes: Asuc_2112

648. L-aspartate:ammonia ligase (AMP-forming) (ASNS2), EC 6.3.1.1
   NH4+ + L-Aspartate + ATP -> AMP + L-Asparagine + Diphosphate  (cytosol)
   Genes: Asuc_0503

649. L-Asparagine amidohydrolase (ASNN), EC 3.5.1.1
   L-Asparagine + H2O -> NH4+ + L-Aspartate  (cytosol)
   Genes: Asuc_0140

650. L-Aspartate ammonia-lyase (ASPT), EC 4.3.1.1
   L-Aspartate -> NH4+ + Fumarate  (cytosol)
   Genes: Asuc_0141

651. aspartate racemase (ASPR), EC 5.1.1.13
   L-Aspartate <-> D-Aspartate  (cytosol)
   Genes: Asuc_0230

652. ATP:L-aspartate 4-phosphotransferase (ASPK), EC 2.7.2.4
   L-Aspartate + ATP -> ADP + 4-Phospho-L-aspartate  (cytosol)
   Genes: Asuc_0925 or Asuc_0801